Candidate Homo sapiens genes, from OCR of the figure and alias matching: GPAT2, GPAM, RRM2B, RRM2, RRM1, GCLC, GSS, GALT, UGP2
Candidate Mus musculus genes, from OCR of the figure and alias matching: Gpat2, Gpam, Rrm2b, Rrm2, Rrm1, Gclc, Gss, Galt, Ugp2

Caption: A) AGPAT6 is essential only in ccRCC because of loss of gene redundancy. In ccRCC, the repression of AGPAT9, GPAT2, and GPAM in glycerolipid metabolism renders the pathway solely dependent on AGPAT6 to produce essential lipids for biomass. B) GALT is selectively essential because of loss of pathway redundancy in ccRCC. Low or no expression of UGP2 forces the flux through GALT to produce glycogen in ccRCC. C) RRM2B, GCLC and GSS are essential only in ccRCC because of specific metabolic requirements of ccRCC cells that activate the corresponding pathway (flux rates are shown in fmol cell−1 h−1). Top: the measured secretion rate of 3-ureidopropionate in ccRCC cell lines is not matched by the observed uptake rate of its direct precursors, uracil and deoxyuridine. This forces a flux active in the catabolism of UDP (part of the pyrimidine degradation pathway) to compensate for the observed 3-ureidopropionate secretion rate. One of the pathway steps is uniquely catalyzed by RRM2B, given that the other genes associated to this reaction (RRM1 and RRM2) are not expressed in ccRCC. Bottom: ccRCC cell lines secrete glutamate at a high rate and the only flux distribution that fits glutamate secretion in the ccRCC metabolic network requires the cleavage of extracellular glutathione (GSH). Extracellular GSH is in turn derived from de novo GSH intracellular synthesis that is catalyzed by GSS and GCLC. Noteworthy, the reduction of reactive oxygen species like H2O2 by GSH is a metabolic function preserved in the predicted flux distribution. For each protein, the red shading represents the fraction of ccRCC samples in which the protein is expressed according to the Human Protein Atlas.
Paper: Flux balance analysis predicts essential genes in clear cell renal cell carcinoma metabolism. Francesco Gatto, et al. Sci Rep. 2015;5:10738. PMC4603759, F6
Pathway figure: Flux balance analysis predicts essential genes in clear cell renal cell carcinoma metabolism
